quinotrierixin
Homo sapiens, Comparative Toxicogenomics Database, MeSH C532275

Interactions in context:
- quinotrierixin inhibits the reaction [TNF protein results in increased expression of and affects the localization of ICAM1 protein] (PMID 21448188)
